Cd9
Organism: Mus musculus
Protein name: CD9 antigen

Ligands in cell-cell communication lists:
- Adam2 (Disintegrin and metalloproteinase domain-containing protein 2): listed by Baccin 2020, Cain 2020, CellTalkDB, ConnectomeDB2025, LIANA mouse consensus, OmniPath ligrecextra, Skelly 2018; membrane ligand; curators' verdict: not expressed; PMID 10518536, 16189514
- Hbegf (Proheparin-binding EGF-like growth factor): listed by Baccin 2020, Cain 2020, CellTalkDB, ConnectomeDB2025, LIANA mouse consensus, OmniPath ligrecextra, Skelly 2018; inferred from the human pair; GrowthFactor; both ligand; curators' verdict: incorrect; PMID 8194524, 11735113, 1939101, 11846885
- Adam17 (Disintegrin and metalloproteinase domain-containing protein 17): listed by CellTalkDB, ConnectomeDB2025; inferred from the human pair; PMID 23052204, 21365281
- Il16 (Pro-interleukin-16): listed by ConnectomeDB2025, LIANA mouse consensus; inferred from the human pair; PMID 16144798, 29884309
- Izumo1 (Izumo sperm-egg fusion protein 1): listed by CellTalkDB, LIANA mouse consensus; PMID 24671880, 22054237
- L1cam (Neural cell adhesion molecule L1): listed by Baccin 2020, LIANA mouse consensus; membrane ligand; curators' verdict: correct; PMID 8838570
- Adam3 (A disintegrin and metallopeptidase domain 3): listed by CellTalkDB; PMID 11294888
- Cd40lg (CD40 ligand): listed by LIANA mouse consensus